Akuammidine
KEGG compound C09026
Also called: Rhazin

[Properties]
- Formula: C21H24N2O3
- Exact mass: 352.1787
- Mol weight: 352.43

[Cross-references]
- CAS: 639-36-1
- PubChem: 11218
- ChEBI: 2531
- KNApSAcK: C00001681
- NIKKAJI: J13.575E
